NRF2 signaling pathway
Development of Targeted Therapy of NRF2high Esophageal Squamous Cell Carcinoma. Chorlada Paiboonrungruang, et al. Cell Signal. ;86:110105-110105. PMC8403639, F1

Under basal conditions, NRF2 is bound to KEAP1, which is a CUL3-based E3 ubiquitin ligase adapter that regulates NRF2 ubiquitination and proteasomal degradation. When cells are exposed to oxidative or electrophilic stress, KEAP1 changes its conformation and releases NRF2. Then NRF2 translocates into the nucleus, forms a heterodimer with its obligatory partner (small MAF proteins), binds to the ARE, and activates the transcription of downstream genes, such as antioxidative genes and phase II detoxification enzymes.

Candidate Homo sapiens genes, from OCR of the figure and alias matching: CUL3, KEAP1, MAF, NQO1, GCLC, GCLM
Candidate Mus musculus genes, from OCR of the figure and alias matching: Cul3, Keap1, Maf, 106821731, Nqo1, Gclc, Gclm
